MNXR199194: reaction in the MetaNetX namespace

Reaction: 3-O-(beta-D-glucuronosyl)-quillate = quillate
Not balanced or not checked.
Compounds:
- 3-O-(beta-D-glucuronosyl)-quillate (MNXM1413211; chebi:234159), C36H52O11, charge -2, SMILES CC1(C)CC[C@]2(C(=O)[O-])[C@H](O)C[C@]3(C)C(=CC[C@@H]4[C@@]5(C)CC[C@H](O[C@@H]6O[C@H](C(=O)[O-])[C@@H](O)[C@H](O)[C@H]6O)[C@@](C)(C=O)[C@@H]5CC[C@]43C)[C@@H]2C1
- quillate (MNXM95686; chebi:167136), C30H45O5, charge -1, SMILES CC1(C)CC[C@]2(C(=O)[O-])[C@H](O)C[C@]3(C)C(=CC[C@@H]4[C@@]5(C)CC[C@H](O)[C@@](C)(C=O)[C@@H]5CC[C@]43C)[C@@H]2C1

The same reaction in each source database:
- KEGG R13151: Quillaic acid <=> Quillaic acid 3-O-beta-D-glucuronide
